A lipid-related gene of Drosophila melanogaster (LIPID MAPS Proteome Database).

Similarity: Belongs to the G-protein coupled receptor 1 family.
GO function: adrenergic receptor activity (IEA)
GO component: integral component of membrane (IEA); plasma membrane (IEA)
Domains: ADR_fam; G protein-coupled receptor, rhodopsin-like; GPCR, rhodopsin-like, 7TM

Together, these records describe 5-HT1B, 5-hydroxytryptamine (serotonin) receptor 1B (Drosophila melanogaster).